Acrosin (gene bovine proacrosine, UniProt P79343, BMDBP01909, locus 5q35)

Organism: Bos taurus
Type: enzyme
General function: Cell cycle control, cell division, chromosome partitioning
Specific function: Acrosin is the major protease of mammalian spermatozoa. It is a serine protease of trypsin-like cleavage specificity, it is synthesized in a zymogen form, proacrosin and stored in the acrosome.

Associated metabolites
D-Mannose; L-Fucose